Organisms with evidence: Chlamydomonas reinhardtii
Source: PlantCyc 17.0

Steps:
1. NAD(P)H + 2-oxoglutarate + ammonium + H+ <=> NAD(P)+ + H2O + L-glutamate (EC 1.4.1.3)
   enzyme: glutamate dehydrogenase [Solanum lycopersicum], encoded by GDH1; evidence: PMID 9074503. Note: A cDNA clone was isolated from Solanum lycopersicum tissues. The cDNA encoded a protein that shares identity with glutamate dehydrogenase (GDH) of plants. Expression analysis of this protein showed that it is expressed in stems, roots and leaves but is absent in fruit tissues. The study also showed that the two subunits of tomato GDH1 were encoded by a single gene. This enzyme converts 2-oxoglutarate to L-glutamate.

Genes (1): GDH1

Pathway name: L-glutamate biosynthesis II

Identifier: GLUTAMATE-SYN2-PWY
Pathway class: L-glutamate Biosynthesis
References: PMID 1540636, 10898944

Summary:
Summary from MetaCyc: Glutamate is biosynthesized in the mitochondrion from the tricarboxylic acid (TCA) cycle intermediate α-ketoglutarate. As shown in this pathway, glutamate dehydrogenase NAD(P)+ produces glutamate by reductive amination of α-ketoglutarate with ammonia. Glutamate is a precursor of proline, ornithine, arginine and glutamine. Other reactions of glutamate biosynthesis are also found. In bacteria, glutamate dehydrogenase and glutamate synthase are both involved in ammonia assimilation. Glutamate synthase (NADPH) (see pathway glutamate biosynthesis I) is widespread in bacteria and is utilized at low concentrations of ammonia. Glutamate dehydrogenase (NADP+) (see pathway glutamate biosynthesis III) does not appear to operate when ammonia is scarce. In fungi and plants, glutamate synthase (NADH) is also involved in ammonia assimilation (see pathway glutamate biosynthesis IV). Plants and cyanobacteria [PMID 10898944] can use a ferredoxin-dependent glutamate synthase (see pathway glutamate biosynthesis V).
